RHEA:23416: 2-phosphosulfolactate phosphatase

Enzyme classification: EC 3.1.3.71, 2-phosphosulfolactate phosphatase
Equation: (2R)-O-phospho-3-sulfolactate + H2O = (2R)-3-sulfolactate + phosphate
Left side:
- (2R)-O-phospho-3-sulfolactate [(2R)-2-O-phosphonato-3-sulfonatolactate(4−)]: CHEBI:15597; formula C3H3O9PS, charge -4; SMILES O=C([O-])[C@H](CS(=O)(=O)[O-])OP(=O)([O-])[O-]
- H2O [water]: CHEBI:15377; formula H2O, charge 0; SMILES O
Right side:
- (2R)-3-sulfolactate [(R)-3-sulfolactate]: CHEBI:58738; formula C3H4O6S, charge -2; SMILES O=C([O-])[C@@H](O)CS(=O)(=O)[O-]
- phosphate [hydrogenphosphate]: CHEBI:43474; formula HO4P, charge -2; SMILES O=P([O-])([O-])O
Reaction SMILES (left to right): O=C([O-])[C@H](CS(=O)(=O)[O-])OP(=O)([O-])[O-].[H]O[H]>>O=C([O-])[C@@H](O)CS(=O)(=O)[O-].O=P([O-])([O-])O
Status: approved, chemically balanced.
Gene Ontology function: GO:0050532 2-phosphosulfolactate phosphatase activity
Cross-references: MetaCyc R229-RXN; KEGG R05789

Enzymes curated in Swiss-Prot (60 proteins, 60 organisms):
- Bacillus subtilis (strain 168): comB, Probable 2-phosphosulfolactate phosphatase (O06738)
- Caldanaerobacter subterraneus subsp. tengcongensis (strain DSM 15242 / JCM 11007 / NBRC 100824 / MB4) (Thermoanaerobacter tengcongensis): comB, Probable 2-phosphosulfolactate phosphatase (Q8R8M3; by sequence model)
- Caldicellulosiruptor saccharolyticus (strain ATCC 43494 / DSM 8903 / Tp8T 6331): comB, Probable 2-phosphosulfolactate phosphatase (A4XFZ6; by sequence model)
- Carboxydothermus hydrogenoformans (strain ATCC BAA-161 / DSM 6008 / Z-2901): comB, Probable 2-phosphosulfolactate phosphatase (Q3AD96; by sequence model)
- Clostridium acetobutylicum (strain ATCC 824 / DSM 792 / JCM 1419 / IAM 19013 / LMG 5710 / NBRC 13948 / NRRL B-527 / VKM B-1787 / 2291 / W): comB, Probable 2-phosphosulfolactate phosphatase (Q97E82)
- Clostridium beijerinckii (strain ATCC 51743 / NCIMB 8052) (Clostridium acetobutylicum): comB, Probable 2-phosphosulfolactate phosphatase (A6LPF0; by sequence model)
- Clostridium botulinum (strain 657 / Type Ba4): comB, Probable 2-phosphosulfolactate phosphatase (C3KWA9; by sequence model)
- Clostridium botulinum (strain ATCC 19397 / Type A): comB, Probable 2-phosphosulfolactate phosphatase (A7FPH4; by sequence model)
- Clostridium botulinum (strain Alaska E43 / Type E3): comB, Probable 2-phosphosulfolactate phosphatase (B2UX99; by sequence model)
- Clostridium botulinum (strain Eklund 17B / Type B): comB, Probable 2-phosphosulfolactate phosphatase (B2THU3; by sequence model)
- Clostridium botulinum (strain Kyoto / Type A2): comB, Probable 2-phosphosulfolactate phosphatase (C1FNF9; by sequence model)
- Clostridium botulinum (strain Langeland / NCTC 10281 / Type F): comB, Probable 2-phosphosulfolactate phosphatase (A7GJE7; by sequence model)
- Clostridium botulinum (strain Loch Maree / Type A3): comB, Probable 2-phosphosulfolactate phosphatase (B1KTF5; by sequence model)
- Clostridium botulinum (strain Okra / Type B1): comB, Probable 2-phosphosulfolactate phosphatase (B1IH09; by sequence model)
- Clostridium kluyveri (strain ATCC 8527 / DSM 555 / NBRC 12016 / NCIMB 10680 / K1): comB, Probable 2-phosphosulfolactate phosphatase (A5N4H7; by sequence model)
- Clostridium kluyveri (strain NBRC 12016): comB, Probable 2-phosphosulfolactate phosphatase (B9DY39; by sequence model)
- Clostridium novyi (strain NT): comB, Probable 2-phosphosulfolactate phosphatase (A0Q380; by sequence model)
- Clostridium perfringens (strain 13 / Type A): comB, Probable 2-phosphosulfolactate phosphatase (Q8XHC9; by sequence model)
- Clostridium perfringens (strain ATCC 13124 / DSM 756 / JCM 1290 / NCIMB 6125 / NCTC 8237 / Type A): comB, Probable 2-phosphosulfolactate phosphatase (Q0TM95; by sequence model)
- Clostridium perfringens (strain SM101 / Type A): comB, Probable 2-phosphosulfolactate phosphatase (Q0SPZ8; by sequence model)
- Clostridium tetani (strain Massachusetts / E88): comB, Probable 2-phosphosulfolactate phosphatase (Q899J5; by sequence model)
- Cyanothece sp. (strain PCC 7425 / ATCC 29141): comB, Probable 2-phosphosulfolactate phosphatase (B8HW27; by sequence model)
- Deinococcus deserti (strain DSM 17065 / CIP 109153 / LMG 22923 / VCD115): comB, Probable 2-phosphosulfolactate phosphatase (C1D1F5; by sequence model)
- Deinococcus geothermalis (strain DSM 11300 / CIP 105573 / AG-3a): comB, Probable 2-phosphosulfolactate phosphatase (Q1IYS0; by sequence model)
- Deinococcus radiodurans (strain ATCC 13939 / DSM 20539 / JCM 16871 / CCUG 27074 / LMG 4051 / NBRC 15346 / NCIMB 9279 / VKM B-1422 / R1): comB, Probable 2-phosphosulfolactate phosphatase (Q9RUI6)
- Gloeobacter violaceus (strain ATCC 29082 / PCC 7421): comB, Probable 2-phosphosulfolactate phosphatase (Q7NCK4; by sequence model)
- Gloeothece citriformis (strain PCC 7424) (Cyanothece sp. (strain PCC 7424)): comB, Probable 2-phosphosulfolactate phosphatase (B7K825; by sequence model)
- Methanocaldococcus jannaschii (strain ATCC 43067 / DSM 2661 / JAL-1 / JCM 10045 / NBRC 100440) (Methanococcus jannaschii): comB, 2-phosphosulfolactate phosphatase (Q58540)
- Methanothermobacter thermautotrophicus (strain ATCC 29096 / DSM 1053 / JCM 10044 / NBRC 100330 / Delta H) (Methanobacterium thermoautotrophicum): comB, 2-phosphosulfolactate phosphatase (O27250)
- Microcystis aeruginosa (strain NIES-843 / IAM M-2473): comB, Probable 2-phosphosulfolactate phosphatase (B0JV88; by sequence model)
- Nostoc punctiforme (strain ATCC 29133 / PCC 73102): comB, Probable 2-phosphosulfolactate phosphatase (B2IVU1; by sequence model)
- Nostoc sp. (strain PCC 7120 / SAG 25.82 / UTEX 2576): comB, Probable 2-phosphosulfolactate phosphatase (Q8YTZ5; by sequence model)
- Parasynechococcus marenigrum (strain WH8102): comB, Probable 2-phosphosulfolactate phosphatase (Q7U7H6; by sequence model)
- Picosynechococcus sp. (strain ATCC 27264 / PCC 7002 / PR-6) (Agmenellum quadruplicatum): comB, Probable 2-phosphosulfolactate phosphatase (B1XQ41; by sequence model)
- Prochlorococcus marinus (strain MIT 9303): comB, Probable 2-phosphosulfolactate phosphatase (A2CAX3; by sequence model)
- Prochlorococcus marinus (strain MIT 9313): comB, Probable 2-phosphosulfolactate phosphatase (Q7V8F6; by sequence model)
- Prochlorococcus marinus (strain NATL1A): comB, Probable 2-phosphosulfolactate phosphatase (A2C172; by sequence model)
- Prochlorococcus marinus (strain NATL2A): comB, Probable 2-phosphosulfolactate phosphatase (Q46LT5; by sequence model)
- Prochlorococcus marinus (strain SARG / CCMP1375 / SS120): comB, Probable 2-phosphosulfolactate phosphatase (Q7VBP6; by sequence model)
- Pseudothermotoga lettingae (strain ATCC BAA-301 / DSM 14385 / NBRC 107922 / TMO) (Thermotoga lettingae): comB, Probable 2-phosphosulfolactate phosphatase (A8F5X7; by sequence model)
- Rippkaea orientalis (strain PCC 8801 / RF-1) (Cyanothece sp. (strain PCC 8801)): comB, Probable 2-phosphosulfolactate phosphatase (B7JUJ9; by sequence model)
- Streptomyces coelicolor (strain ATCC BAA-471 / A3(2) / M145): comB, Probable 2-phosphosulfolactate phosphatase (Q9F3E6)
- Symbiobacterium thermophilum (strain DSM 24528 / JCM 14929 / IAM 14863 / T): comB, Probable 2-phosphosulfolactate phosphatase (Q67NP7; by sequence model)
- Synechococcus sp. (strain CC9311): comB, Probable 2-phosphosulfolactate phosphatase (Q0I9X0; by sequence model)
- Synechococcus sp. (strain CC9605): comB, Probable 2-phosphosulfolactate phosphatase (Q3AKJ4; by sequence model)
- Synechococcus sp. (strain CC9902): comB, Probable 2-phosphosulfolactate phosphatase (Q3AXB9; by sequence model)
- Synechococcus sp. (strain JA-2-3B'a(2-13)) (Cyanobacteria bacterium Yellowstone B-Prime): comB, Probable 2-phosphosulfolactate phosphatase (Q2JPJ7; by sequence model)
- Synechococcus sp. (strain JA-3-3Ab) (Cyanobacteria bacterium Yellowstone A-Prime): comB, Probable 2-phosphosulfolactate phosphatase (Q2JWJ9; by sequence model)
- Synechococcus sp. (strain RCC307): comB, Probable 2-phosphosulfolactate phosphatase (A5GT49; by sequence model)
- Synechococcus sp. (strain WH7803): comB, Probable 2-phosphosulfolactate phosphatase (A5GKJ5; by sequence model)
- Synechocystis sp. (strain ATCC 27184 / PCC 6803 / Kazusa): comB, Probable 2-phosphosulfolactate phosphatase (P73849)
- Thermoplasma acidophilum (strain ATCC 25905 / DSM 1728 / JCM 9062 / NBRC 15155 / AMRC-C165): comB, Probable 2-phosphosulfolactate phosphatase (Q9HIA9)
- Thermoplasma volcanium (strain ATCC 51530 / DSM 4299 / JCM 9571 / NBRC 15438 / GSS1): comB, Probable 2-phosphosulfolactate phosphatase (Q97CK6)
- Thermosynechococcus vestitus (strain NIES-2133 / IAM M-273 / BP-1): comB, Probable 2-phosphosulfolactate phosphatase (Q8DLS5; by sequence model)
- Thermotoga maritima (strain ATCC 43589 / DSM 3109 / JCM 10099 / NBRC 100826 / MSB8): comB, Probable 2-phosphosulfolactate phosphatase (Q9WZQ4)
- Thermotoga petrophila (strain ATCC BAA-488 / DSM 13995 / JCM 10881 / RKU-1): comB, Probable 2-phosphosulfolactate phosphatase (A5IIY7; by sequence model)
- Thermus thermophilus (strain ATCC 27634 / DSM 579 / HB8): comB, Probable 2-phosphosulfolactate phosphatase (Q5SID6; by sequence model)
- Thermus thermophilus (strain ATCC BAA-163 / DSM 7039 / HB27): comB, Probable 2-phosphosulfolactate phosphatase (Q72IQ9; by sequence model)
- Trichodesmium erythraeum (strain IMS101): comB, Probable 2-phosphosulfolactate phosphatase (Q116L2; by sequence model)
- Trichormus variabilis (strain ATCC 29413 / PCC 7937) (Anabaena variabilis): comB, Probable 2-phosphosulfolactate phosphatase (Q3MFW5; by sequence model)

Literature: PMID:16927339, PMID:11589710
